Riboflavin biosynthesis in Kineococcus radiotolerans (strain ATCC BAA-149 / DSM 14245 / SRS30216)

Class: Cofactor biosynthesis

Sub-pathway: riboflavin from 2-hydroxy-3-oxobutyl phosphate and 5-amino-6-(D-ribitylamino)uracil
Step 1 of 2: 6,7-dimethyl-8-ribityllumazine synthase, gene ribH (Krad_2977), UniProt A6WCA2, EC 2.5.1.78
  (2S)-2-hydroxy-3-oxobutyl phosphate + 5-amino-6-(D-ribitylamino)uracil = 6,7-dimethyl-8-(1-D-ribityl)lumazine + phosphate + 2 H2O + H(+) [RHEA:26152]
  Function: Catalyzes the formation of 6,7-dimethyl-8-ribityllumazine by condensation of 5-amino-6-(D-ribitylamino)uracil with 3,4-dihydroxy-2-butanone 4-phosphate. This is the penultimate step in the biosynthesis of riboflavin.
  Evidence for the pathway: by sequence model
